Pathway figure: Biosynthetic pathway for introduction of AviMeCys
Paper: Synthesis of the AviMeCys-Containing D-Ring of Mersacidin. Angela K. Carrillo, et al. Org Lett. ;14(4):1034-1037. PMC4096711, F1
